Pathway figure: Schematic diagram showing the possible consequences of SLC7A3 dysfunction on the mTOR and NO pathways
Paper: Hypomorphic variants of cationic amino acid transporter 3 in males with autism spectrum disorders. Caroline Nava, et al. Amino Acids. 2015;47(12):2647-2658. PMC4633447, Fig. 4
Candidate Homo sapiens genes, from OCR of the figure and alias matching: PTEN, TSC2, TSC1, RHEB, MTOR, DEPTOR, MLST8, EIF4E, ULK1

Caption: Schematic diagram showing the possible consequences of SLC7A3 dysfunction on the mTOR and NO pathways. Reduced availability of intracellular cationic amino acids, including arginine, could decrease NO synthesis and alter NO-mediated signaling (on the left) or negatively affect the mTOR signaling pathway in neurons (on the right)
